Candidate Homo sapiens genes, from OCR of the figure and alias matching: PPT1, CRMP1, GAP43, VAMP2, SNAP25, FYN

Caption: Pre-synaptic and post-synaptic mechanisms regulated by PPT1. (A) In developing neurons, PPT1 depalmitoylates GAP43 and potentially collapsin response mediator protein 1 (CRMP1) at axonal growth cones (insets). Loss of PPT1 causes disruption or simplification of extending axons, although the mechanism remains unclear. (B) At the presynapse, PPT1 contributes to the local depalmitoylation of its substrates as well as to lysosomal degradation of expired proteins. Red lines indicate the effect of PPT1-mediated depalmitoylation on localization of proteins. Both VAMP2 and SNAP25 are trapped in the membrane in the absence of depalmitoylation by PPT1. PPT1 is illustrated in color code with its substrates. Pre-synaptic autophagy mechanisms also feed into the endo-lysosomal pathway (Liang, ), though the specific roles of PPT1 therein remain uncharacterized. (C–F) Loss of PPT1 causes post-synaptic dysregulation of dendritic spine morphology, NMDAR function, and calcium dynamics. (C) In the WT visual cortex, early-life visual experience triggers GluN2A expression and incorporation into synaptic NMDARs that are scaffolded by PSD-95 (Quinlan et al., ,). This incorporation generally occurs at the post-synaptic density of maturing dendritic spines, while GluN2B receptors are generally further from the synapse (van Zundert et al., ). (D) In the Ppt1−/− visual cortex, structurally immature synapses (filipodia and thin spines) incorporate primarily GluN2B-containing NMDARs and are scaffolded by SAP102. The overrepresentation of GluN2B-containing NMDARs results in higher levels of calcium into the extrasynaptic dendritic areas and induces excitotoxicity. (E) Magnification of red square in C. In WT neurons, basal GluN2B and Fyn palmitoylation maintain appropriate stability of GluN2B at the synaptic surface. (F) Magnification of red square in D. Loss of Ppt1−/− causes hyperpalmitoylation of both GluN2B and Fyn kinase, which leads to at least two potential mechanisms by which lack of PPT1 causes a delayed GluN2 subunit switch and disrupted calcium dynamics. Specifically, GluN2B-NMDARs may be overly stabilized at the synapse in Ppt1−/− neurons via: (i) hyperpalmitoylation of GluN2B may increase its half-life, promoting enhanced retention and local assembly of GluN2B-containing NMDARs at or near the synapse or (ii) hyperpalmitoylation of Fyn may enhance its local activity at the PSD, phosphorylating and stabilizing GluN2B at the synapse by restricting its AP-2-dependent endocytosis (Prybylowski et al., ). Protein names are listed next to their respective symbols/representations except where denoted with a dotted line.
Paper: Depalmitoylation by Palmitoyl-Protein Thioesterase 1 in Neuronal Health and Degeneration. Kevin P. Koster, et al. Front Synaptic Neurosci. 2019;11:25. PMC6727029, F2
Pathway figure: Pre-synaptic and post-synaptic mechanisms regulated by PPT1
